# SLA
Type: protein
Organism: Homo sapiens
Identifier: Q13239
Protein name: Src-like-adapter

Curated causal relations that act on it:
KIT (Mast/stem cell growth factor receptor Kit) down-regulates the activity of SLA by phosphorylation at Tyr258 (KKSISLMyGGSKRKS), Tyr120 (SETKKGFySLSVRHR), Tyr273 (SFFSSPPyFED).
  Evidence (PMID 24284075; Chlorocebus aethiops, COS-1 cell): Oncogenic c-Kit-D816V phosphorylates SLAP on residues Y120, Y258 and Y273. Mutation of the SLAP tyrosine phosphorylation sites rescues its activity